# SRSF2
Organism: Homo sapiens

Complexes listed under this subunit:
- HT_SC_Cluster88: EIF4E1B, MIF4GD, EIF4G3, EIF4E, EIF4G2, SRSF2, EIF4G1 [Compleat]
- HT_DM_Cluster59: GSTA4, EEF1E1, GSTZ1, GSTA1, GSTA2, GSTT2, GSTT2B, GSTT1, SRSF2, GSTA3 [Compleat; PMID 22036573]